Peptidoglycan biosynthesis in Oenococcus oeni (strain ATCC BAA-331 / PSU-1)

Class: Cell wall biogenesis

Member: D-alanine--D-alanine ligase, gene ddl (OEOE_0672), UniProt Q04G13, EC 6.3.2.4
  2 D-alanine + ATP = D-alanyl-D-alanine + ADP + phosphate + H(+) [RHEA:11224]
  Cofactors: Mg(2+), Mn(2+)
  Location: Cytoplasm
  Evidence for the pathway: by sequence model
Member: Phospho-N-acetylmuramoyl-pentapeptide-transferase, gene mraY (OEOE_1148), UniProt Q04ES8, EC 2.7.8.13
  UDP-N-acetyl-alpha-D-muramoyl-L-alanyl-gamma-D-glutamyl-L-lysyl-D-alanyl-D-alanine + di-trans,octa-cis-undecaprenyl phosphate = Mur2Ac(oyl-L-Ala-gamma-D-Glu-L-Lys-D-Ala-D-Ala)-di-trans,octa-cis-undecaprenyl diphosphate + UMP [RHEA:21920]
  Cofactors: Mg(2+)
  Location: Cell membrane; Multi-pass membrane protein
  Evidence for the pathway: by sequence model
Member: UDP-N-acetylmuramate--L-alanine ligase, gene murC (OEOE_1269), UniProt Q04EI0, EC 6.3.2.8
  UDP-N-acetyl-alpha-D-muramate + L-alanine + ATP = UDP-N-acetyl-alpha-D-muramoyl-L-alanine + ADP + phosphate + H(+) [RHEA:23372]
  Location: Cytoplasm
  Evidence for the pathway: by sequence model
Member: UDP-N-acetylmuramoylalanine--D-glutamate ligase, gene murD (OEOE_1147), UniProt Q04ES9, EC 6.3.2.9
  UDP-N-acetyl-alpha-D-muramoyl-L-alanine + D-glutamate + ATP = UDP-N-acetyl-alpha-D-muramoyl-L-alanyl-D-glutamate + ADP + phosphate + H(+) [RHEA:16429]
  Location: Cytoplasm
  Evidence for the pathway: by sequence model
Member: UDP-N-acetylglucosamine--N-acetylmuramyl-(pentapeptide) pyrophosphoryl-undecaprenol N-acetylglucosamine transferase, gene murG (OEOE_1146), UniProt Q04ET0, EC 2.4.1.227
  Mur2Ac(oyl-L-Ala-gamma-D-Glu-L-Lys-D-Ala-D-Ala)-di-trans,octa-cis-undecaprenyl diphosphate + UDP-N-acetyl-alpha-D-glucosamine = beta-D-GlcNAc-(1->4)-Mur2Ac(oyl-L-Ala-gamma-D-Glu-L-Lys-D-Ala-D-Ala)-di-trans,octa-cis-undecaprenyl diphosphate + UDP + H(+) [RHEA:23192]
  Location: Cell membrane; Peripheral membrane protein; Cytoplasmic side
  Evidence for the pathway: by sequence model
Member: Glutamate racemase, gene murI (OEOE_0680), UniProt Q04G05, EC 5.1.1.3
  L-glutamate = D-glutamate [RHEA:12813]
  Evidence for the pathway: by sequence model
